Regulon: NmlR regulon
Species: Neisseria meningitidis MC58
Database: RegPrecise 3
Biological process: Carbonyl stress response
Effector: Diamide
Regulator family: MerR
Regulator locus tag: NMB1303
Regulog: NmlR - Various betaproteobacteria
Regulator type: Transcription factor
Regulation mode: activator
Size: 3 genes in 2 operons
Method: comparative genomics reconstruction; positions are relative to the first gene's start codon

Regulated operons:
Operon adhC-estD
  Site: TTTAGAGTTAACTCTAAA at -81 (score 6.1)
  adhC (NMB1304): S-(hydroxymethyl)glutathione dehydrogenase (EC 1.1.1.284)
  estD (NMB1305): S-formylglutathione hydrolase (EC 3.1.2.12)
Operon nmlR
  Site: TTTAGAGTTAACTCTAAA at -57 (score 6.1)
  nmlR (NMB1303): Carbonyl stress transcriptional regulator, MerR family
